EC 1.17.1.4: xanthine dehydrogenase (BRENDA) (part 9 of 9)
Reaction: xanthine + NAD+ + H2O = Urate + NADH + H+

Protein in Bombyx mori: Q17209 [Takei 2019]
Substrates and products in Bombyx mori: IAO1 causes the nonenzymatic conversion of tryptophan to indole-3-acetaldehyde and the enzymatic conversion of indole-3-acetalaldehyde to indole-3-acetic acid, reaction of EC 1.2.3.1 [Takei 2019]
Cofactors in Bombyx mori: FAD [Takei 2019]; molybdopterin (protein contains a molybdopterin-binding domain) [Takei 2019]; [2Fe-2S]-center (protein contains 2 2Fe-2S iron-sulfur-cluster-binding domains) [Takei 2019]
Source tissue in Bombyx mori: silk gland [Takei 2019]
Subunits in Bombyx mori: dimer (2 * 130000, SDS-PAGE) [Takei 2019]
Molecular weight in Bombyx mori: 260000 Da (PAGE) [Takei 2019]
pH optimum in Bombyx mori: 9 [Takei 2019]
Temperature optimum in Bombyx mori: 40 °C [Takei 2019]
Thermal stability in Bombyx mori: 70 °C (10 min, complete loss of activity) [Takei 2019]
Names used in Bombyx mori: IAO1 [Takei 2019]

Protein in Camelus dromedarius: studied in [Baghiani 2003]
Substrates and products in Camelus dromedarius: pterin + NAD+ + H2O -> ? + NADH [Baghiani 2003]; xanthine + NAD+ + H2O -> urate + NADH [Baghiani 2003]
Cofactors in Camelus dromedarius: flavin [Baghiani 2003]
Specific activity in Camelus dromedarius: enzymic activity is only detectable after resulfuration of purified enzyme [Baghiani 2003]; 0.0011 µmol/min/mg (substrate pterin, 22°C, pH 8.3) [Baghiani 2003]; 0.013 µmol/min/mg (substrate xanthine, 22°C, pH 8.3) [Baghiani 2003]
Subunits in Camelus dromedarius: x * 145300, SDS-PAGE [Baghiani 2003]
Molecular weight in Camelus dromedarius: 145300 Da (x * 145300, SDS-PAGE) [Baghiani 2003]
Purification in Camelus dromedarius: in presence of dithiothreitol [Baghiani 2003]

Protein in Oryctolagus cuniculus: rabbit [Wajner 1988, Wajner 1989]
Natural substrates and products in Oryctolagus cuniculus: xanthine + NAD+ + H2O <=> urate + NADH [Wajner 1988, Wajner 1989]
Cofactors in Oryctolagus cuniculus: NAD+ [Wajner 1988, Wajner 1989]; NADH [Wajner 1988, Wajner 1989]
Source tissue in Oryctolagus cuniculus: cerebellum [Wajner 1988, Wajner 1989]; cerebral cortex [Wajner 1988, Wajner 1989]; heart [Wajner 1988, Wajner 1989]; liver (high oxidase and reductase activities at nearly the same rates) [Wajner 1988, Wajner 1989]; pons [Wajner 1988, Wajner 1989]

Protein in Calliphora vicina: studied in [Rocher-Chambonnet 1987]
Natural substrates and products in Calliphora vicina: 2-amino-4-hydroxy-pterin + NAD+ + H2O -> isoxanthopterin + NADH (i.e. pterin; product: precursor of the eye pigment drosopterin) [Rocher-Chambonnet 1987]; hypoxanthine + NAD+ + H+ + O2- + H2O -> xanthine + NADH + H2O2 (NAD+-O2- dependent xanthine oxidase activity) [Rocher-Chambonnet 1987]; xanthine + NAD+ + H2O -> urate + NADH [Rocher-Chambonnet 1987]
Substrates and products in Calliphora vicina: 2-amino-4-hydroxypterin + NAD+ + H2O -> isoxanthopterin + NADH (i.e. pterin; product: precursor of the eye pigment drosopterin) [Rocher-Chambonnet 1987]
Cofactors in Calliphora vicina: NAD+ [Rocher-Chambonnet 1987]
Localisation in Calliphora vicina: cytoplasm [Rocher-Chambonnet 1987]
Source tissue in Calliphora vicina: fat body [Rocher-Chambonnet 1987]; malpighian tubule [Rocher-Chambonnet 1987]

Protein in Pseudomonas sp.: studied in [Woolfolk 1977]
Natural substrates and products in Pseudomonas sp.: xanthine + NAD+ + H2O -> urate + NADH [Woolfolk 1977]; xanthine + O2 + H2O -> urate + O2- + 2 H+ [Woolfolk 1977]
Substrates and products in Pseudomonas sp.: 1-methylxanthine + ferricyanide + H2O -> 1-methylurate + ferrocyanide [Woolfolk 1977]; 1-methylxanthine + NAD+ + H2O -> 1-methylurate + NADH [Woolfolk 1977]; 3-methylxanthine + ferricyanide + H2O -> 3-methylurate + ferrocyanide [Woolfolk 1977]; xanthine + ferricyanide + H2O -> urate + ferrocyanide [Woolfolk 1977]
Cofactors in Pseudomonas sp.: NAD+ [Woolfolk 1977]
Source tissue in Pseudomonas sp.: cell culture [Woolfolk 1977]

Protein in Fusarium verticillioides / Microsporum canis / Penicillium chrysogenum / Staphylococcus aureus / Trichoderma viride: studied in [Khobragade 2008]
Substrates and products in Fusarium verticillioides / Microsporum canis / Penicillium chrysogenum / Staphylococcus aureus / Trichoderma viride: xanthine + NAD+ + H2O -> urate + NADH [Khobragade 2008]
Inhibitors (-) in Fusarium verticillioides / Microsporum canis / Penicillium chrysogenum / Staphylococcus aureus / Trichoderma viride: 6-chloro-2-[3-(4-hydroxyphenyl)-1-phenyl-1-H-pyrazol-4-yl]-chromen-4-one (broad spectrum antifungal activity against Trichoderma viridae, Penicillium chrysogenum, Fusarium moniliformae, Microsporum cannis, Serratia marcescens, Staphylococcus aureus) [Khobragade 2008]; 6-chloro-7-methyl-2-[3-(4-chlorophenyl)-1-phenyl-1-H-pyrazol-4-yl]-chromen-4-one (broad spectrum antifungal activity against Trichoderma viridae, Penicillium chrysogenum, Fusarium moniliformae, Microsporum cannis, Serratia marcescens, Staphylococcus aureus) [Khobragade 2008]
KM in Fusarium verticillioides / Microsporum canis / Penicillium chrysogenum / Staphylococcus aureus / Trichoderma viride: Km-value is 0.0025 mg/ml xanthine [Khobragade 2008]
Specific activity in Fusarium verticillioides / Microsporum canis / Penicillium chrysogenum / Staphylococcus aureus / Trichoderma viride: 0.22 µmol/min/mg (pH 7.5, 37°C) [Khobragade 2008]
Source tissue in Fusarium verticillioides / Microsporum canis / Penicillium chrysogenum / Staphylococcus aureus / Trichoderma viride: liver [Khobragade 2008]
pH optimum in Fusarium verticillioides / Microsporum canis / Penicillium chrysogenum / Staphylococcus aureus / Trichoderma viride: 7.5 [Khobragade 2008]
Temperature optimum in Fusarium verticillioides / Microsporum canis / Penicillium chrysogenum / Staphylococcus aureus / Trichoderma viride: 40 °C [Khobragade 2008]

Protein in Serratia marcescens: studied in [Khobragade 2008]
Substrates and products in Serratia marcescens: xanthine + NAD+ + H2O -> urate + NADH [Khobragade 2008]
Inhibitors (-) in Serratia marcescens: 6-chloro-2-[3-(4-hydroxyphenyl)-1-phenyl-1-H-pyrazol-4-yl]-chromen-4-one (broad spectrum antifungal activity against Trichoderma viridae, Penicillium chrysogenum, Fusarium moniliformae, Micrnosporum cannis, Serratia marcescens, Staphylococcus aureus) [Khobragade 2008]; 6-chloro-7-methyl-2-[3-(4-chlorophenyl)-1-phenyl-1-H-pyrazol-4-yl]-chromen-4-one (broad spectrum antifungal activity against Trichoderma viridae, Penicillium chrysogenum, Fusarium moniliformae, Microsporum cannis, Serratia marcescens, Staphylococcus aureus) [Khobragade 2008]
KM in Serratia marcescens: Km-value is 0.0025 mg/ml xanthine [Khobragade 2008]
Specific activity in Serratia marcescens: 0.22 µmol/min/mg (pH 7.5, 37°C) [Khobragade 2008]
Source tissue in Serratia marcescens: liver [Khobragade 2008]
pH optimum in Serratia marcescens: 7.5 [Khobragade 2008]
Temperature optimum in Serratia marcescens: 40 °C [Khobragade 2008]

Protein in Alcaligenes sp.: studied in [Woolfolk 1977]
Natural substrates and products in Alcaligenes sp.: xanthine + NAD+ + H2O -> urate + NADH [Woolfolk 1977]
Substrates and products in Alcaligenes sp.: 1-methylxanthine + ferricyanide + H2O -> 1-methylurate + ferrocyanide [Woolfolk 1977]; 1-methylxanthine + NAD+ + H2O -> 1-methylurate + NADH [Woolfolk 1977]; 3-methylxanthine + ferricyanide + H2O -> 3-methylurate + ferrocyanide [Woolfolk 1977]; xanthine + ferricyanide + H2O -> urate + ferrocyanide [Woolfolk 1977]
Cofactors in Alcaligenes sp.: NAD+ [Woolfolk 1977]
Source tissue in Alcaligenes sp.: cell culture [Woolfolk 1977]

Protein in Vitis vinifera: VIT_06s0004g02030 (F6GU50) [You 2017]
Natural substrates and products in Vitis vinifera: xanthine + NAD+ + H2O -> urate + NADH + H+ [You 2017]
Cofactors in Vitis vinifera: NAD+ [You 2017]
Function in Vitis vinifera: physiological function (xanthine dehydrogenase plays an important role in purine catabolism catalyzing the oxidative hydroxylation of hypoxanthine to xanthine and of xanthine to uric acid, it plays a role in recycling and remobilization of nitrogen, and XDH is implicated in plant stress responses and acclimation. Explicit function of VvXDH in conferring salt stress by increasing allantoin accumulation and activating abscisic acid signaling pathway, enhancing ROS scavenging in transgenic Arabidopsis thaliana. VvXDH application results in increased tolerance to abiotic stresses by elevating allantoin accumulation) [You 2017]
pH optimum in Vitis vinifera: 8.5 (assay at) [You 2017]
Cloning in Vitis vinifera: gene VvXDH, sequence comparisons and phylogenetic analysis, synthesis of gene VvXDH through PCR-based two-step DNA synthesis method, recombinant overexpression in Arabidopsis thaliana ecotype Columbia under control of CaMV 35S promoter from plasmid pYM817 using the Agrobacterium tumefaciens strain GV3101 transfection method. The transgenic Arabidopsis thaliana plants show enhanced salt tolerance, phenotype, overview. Explicit function of VvXDH in conferring salt stress by increasing allantoin accumulation and activating abscisic acid signaling pathway, enhancing ROS scavenging in transgenic Arabidopsis thaliana. Expression of VvXDH results in elevated allantoin accumulation [You 2017]
Names used in Vitis vinifera: VvXDH [You 2017]; XDH [You 2017]

Protein in Bacillus sp. (in: Bacteria) / Streptomyces sp.: studied in [Woolfolk 1977]
Natural substrates and products in Bacillus sp. (in: Bacteria) / Streptomyces sp.: xanthine + NAD+ + H2O -> urate + NADH [Woolfolk 1977]
Substrates and products in Bacillus sp. (in: Bacteria) / Streptomyces sp.: 1-methylxanthine + ferricyanide + H2O -> 1-methylurate + ferrocyanide [Woolfolk 1977]; 1-methylxanthine + NAD+ + H2O -> 1-methylurate + NADH [Woolfolk 1977]; xanthine + ferricyanide + H2O -> urate + ferrocyanide [Woolfolk 1977]
Cofactors in Bacillus sp. (in: Bacteria) / Streptomyces sp.: NAD+ [Woolfolk 1977]
Source tissue in Bacillus sp. (in: Bacteria) / Streptomyces sp.: cell culture [Woolfolk 1977]

Protein in Enterococcus faecalis: gene xdh [Srivastava 2011]
Metals and ions in Enterococcus faecalis: selenium (dependent on, selenium is required in a labile form) [Srivastava 2011]
Function in Enterococcus faecalis: metabolism (xanthine dehydrogenase activity correlates with the presence of this labile selenoprotein complex and is absent in a selD, encoding selenophosphate synthetase, or an xdh mutant, overview. Peroxide levels are not increased in either the selD or the xdh mutant upon addition of selenite) [Srivastava 2011]; biofilm formation is stimulated in the presence of uric acid, Se, and Mo and inhibited by auranofin or tungstate [Srivastava 2011]; physiological function (xanthine dehydrogenase is necessary for extracellular superoxide and hydrogen peroxide production by the organism. The selenium-dependent xanthine dehydrogenase triggers biofilm proliferation in Enterococcus faecalis through oxidant production) [Srivastava 2011]
Variants in Enterococcus faecalis: isolation of selD and xdh in-frame deletion mutants with null phenotype for biofilm formation. The wild-type strain produces significant levels of superoxide, whereas the selD and xdh mutants do not exhibit superoxide production, overview [Srivastava 2011]
Names used in Enterococcus faecalis: XDH [Srivastava 2011]

Protein in Pseudomonas putida 86: studied in [Parschat 2001]
Substrates and products in Pseudomonas putida 86: 3,4-dihydroxybenzaldehyde + NAD+ + H2O -> 3,4-dihydroxybenzoate + NADH + H+ (1.2% activity compared to xanthine) [Parschat 2001]; 4-hydroxybenzaldehyde + NAD+ + H2O -> 4-hydroxybenzoate + NADH + H+ (0.7% activity compared to xanthine) [Parschat 2001]; benzaldehyde + NAD+ + H2O -> benzoate + NADH + H+ (1.3% activity compared to xanthine) [Parschat 2001]; hypoxanthine + ferricyanide + H2O -> xanthine + ferrocyanide [Parschat 2001]; NAD+ is the most effcient electron acceptor, followed by 2-(p-iodophenyl)-3-(p-nitrophenyl)-5-phenyl-2H-tetrazolium chloride and ferricyanide [Parschat 2001]

Protein in Pseudomonas putida 40: studied in [Woolfolk 1977]
Natural substrates and products in Pseudomonas putida 40: xanthine + NAD+ + H2O -> urate + NADH [Woolfolk 1977]
Substrates and products in Pseudomonas putida 40: 1-methylxanthine + ferricyanide + H2O -> 1-methylurate + ferrocyanide [Woolfolk 1977]; 1-methylxanthine + NAD+ + H2O -> 1-methylurate + NADH [Woolfolk 1977]; 3-methylxanthine + ferricyanide + H2O -> 3-methylurate + ferrocyanide [Woolfolk 1977]; xanthine + ferricyanide + H2O -> urate + ferrocyanide [Woolfolk 1977]

Protein in Serratia sp.: studied in [Woolfolk 1977]
Natural substrates and products in Serratia sp.: xanthine + NAD+ + H2O -> urate + NADH [Woolfolk 1977]; xanthine + O2 + H2O -> urate + O2- + 2 H+ [Woolfolk 1977]
Substrates and products in Serratia sp.: 1-methylxanthine + NAD+ + H2O -> 1-methylurate + NADH [Woolfolk 1977]
Cofactors in Serratia sp.: NAD+ [Woolfolk 1977]
Source tissue in Serratia sp.: cell culture [Woolfolk 1977]

Protein in Nicotiana plumbaginifolia: studied in [Leydecker 1995]
Natural substrates and products in Nicotiana plumbaginifolia: hypoxanthine + NAD+ + H2O -> xanthine + NADH + H+ [Leydecker 1995]; xanthine + O2 + H2O -> urate + O2- + 2 H+ [Leydecker 1995]
Metals and ions in Nicotiana plumbaginifolia: molybdenum-center [Leydecker 1995]
Source tissue in Nicotiana plumbaginifolia: leaf (analysis of an aba1 gene deficient mutant) [Leydecker 1995]

Protein in Arthrobacter sp. / Nocardia sp.: studied in [Woolfolk 1977]
Natural substrates and products in Arthrobacter sp. / Nocardia sp.: xanthine + O2 + H2O -> urate + O2- + 2 H+ [Woolfolk 1977]
Substrates and products in Arthrobacter sp. / Nocardia sp.: 1-methylxanthine + ferricyanide + H2O -> 1-methylurate + ferrocyanide [Woolfolk 1977]; xanthine + ferricyanide + H2O -> urate + ferrocyanide [Woolfolk 1977]
Source tissue in Arthrobacter sp. / Nocardia sp.: cell culture [Woolfolk 1977]

Protein in Escherichia sp.: studied in [Woolfolk 1977]
Natural substrates and products in Escherichia sp.: xanthine + O2 + H2O -> urate + O2- + 2 H+ [Woolfolk 1977]
Substrates and products in Escherichia sp.: 1-methylxanthine + NAD+ + H2O -> 1-methylurate + NADH [Woolfolk 1977]; xanthine + ferricyanide + H2O -> urate + ferrocyanide [Woolfolk 1977]
Source tissue in Escherichia sp.: cell culture [Woolfolk 1977]

Protein in Persea americana: Mill cv. Hass [Taylor 2004]
Inhibitors (-) in Persea americana: adenine (treatment of normal fruit in linear phase of growth arrests fruit growth) [Taylor 2004]; allopurinol (treatment of normal fruit in linear phase of growth arrests fruit growth) [Taylor 2004]
Source tissue in Persea americana: fruit (enzyme activity is maximal in late linear phase of fruit growth) [Taylor 2004]
Application in Persea americana: agriculture (treatment of normal fruit in linear phase of growth with enzyme inhibitors allopurinol or adenine arrests fruit growth) [Taylor 2004]

Protein in Solanum lycopersicum: induction by application of abscisic acid and in water-stressed leaves and roots [Yesbergenova 2005]
Substrates and products in Solanum lycopersicum: hypoxanthine + O2 + H2O -> xanthine + O2- (product: no production of H2O2) [Yesbergenova 2005]; xanthine + O2 + H2O -> urate + O2- + 2 H+ (product: no production of H2O2) [Yesbergenova 2005]
Metals and ions in Solanum lycopersicum: Molybdenum (superoxide production depends on sulfuration of molybdenum cofactor) [Yesbergenova 2005]
Inhibitors (-) in Solanum lycopersicum: diphenylen iodinium [Yesbergenova 2005]

Protein in Pseudomonas aeruginosa: ATCC strain 15692 [Joshi 1994, Johnson 1991]
Cofactors in Pseudomonas aeruginosa: molybdopterin (enzyme contains molybdopterin) [Joshi 1994]; molybdenum cofactor (the enzyme contains molybdenum cofactor comprising only molybdopterin and molybdenum) [Johnson 1991]
Metals and ions in Pseudomonas aeruginosa: molybdopterin (enzyme contains molybdopterin) [Joshi 1994]; Molybdenum (the enzyme contains molybdenum cofactor comprising only molybdopterin and molybdenum) [Johnson 1991]

Protein in Rhodobacter capsulatus CGMCC 1.3366: xdhA (O54050), xdhB (O54051), xdhC (Q9X7K2) (small and large subunits encoded by genes xdhA and xdhB, and chaperone encoded by gene xdhC) [Wang 2017a]; xdhA (O54050), xdhB (O54051) (genes XdhA and XdhB) [Wang 2017b]
Natural substrates and products in Rhodobacter capsulatus CGMCC 1.3366: xanthine + NAD+ + H2O -> urate + NADH + H+ [Wang 2017a]; xanthine + NAD+ + H2O -> urate + NADH + H+ (when catalyzing the sequential oxidation of hypoxanthine to xanthine to uric acid, XDH uses the NAD+ as final electron receptor to produce NADH) [Wang 2017b]
Substrates and products in Rhodobacter capsulatus CGMCC 1.3366: xanthine + NAD+ + H2O -> urate + NADH + H+ [Wang 2017b]

Protein in Bacillus subtilis: studied in [Christiansen 1997]
Natural substrates and products in Bacillus subtilis: hypoxanthine + NAD+ + H2O -> xanthine + NADH + H+ [Christiansen 1997]; xanthine + NAD+ + H2O -> urate + NADH (regulation of xanthine dehydrogenase expression is subjected to nitrogen catabolite repression mediated through the GlnA-dependent signaling pathway) [Christiansen 1997]
Source tissue in Bacillus subtilis: cell culture (inducible by xanthine, hypoxanthine or adenine) [Christiansen 1997]

Protein in Lactobacillus sp. / Penicillium sp. / Peptococcus sp.: studied in [Woolfolk 1977]
Substrates and products in Lactobacillus sp. / Penicillium sp. / Peptococcus sp.: 1-methylxanthine + ferricyanide + H2O -> 1-methylurate + ferrocyanide [Woolfolk 1977]; xanthine + ferricyanide + H2O -> urate + ferrocyanide [Woolfolk 1977]
Source tissue in Lactobacillus sp. / Penicillium sp. / Peptococcus sp.: cell culture [Woolfolk 1977]

Protein in Arabidopsis thaliana Col-0: XDH1 (Q8GUQ8) [BRENDA reference 746009, Hofmann 2016, Ma 2016]
Natural substrates and products in Arabidopsis thaliana Col-0: xanthine + NAD+ + H2O -> urate + NADH + H+ [BRENDA reference 746009, Hofmann 2016, Ma 2016]; autofluorescent objects (AFOs) formation within mesophyll cells of the mutant plants is a marker for xanthine accumulation with both spatial and temporal resolution, AFOs are highly enriched in xanthine [Hofmann 2016]
Substrates and products in Arabidopsis thaliana Col-0: hypoxanthine + NAD+ + 2 H2O -> urate + NADH + H+ [Hofmann 2016, Ma 2016]

Protein in Clostridium sp. / Veillonella sp.: studied in [Woolfolk 1977]
Substrates and products in Clostridium sp. / Veillonella sp.: xanthine + ferricyanide + H2O -> urate + ferrocyanide [Woolfolk 1977]
Source tissue in Clostridium sp. / Veillonella sp.: cell culture [Woolfolk 1977]

Protein in Rhodobacter capsulatus B10XDHB: studied in [Wang 2016]
Natural substrates and products in Rhodobacter capsulatus B10XDHB: xanthine + NAD+ + H2O -> urate + NADH + H+ [Wang 2016]
Substrates and products in Rhodobacter capsulatus B10XDHB: The enzyme catalyzes the oxidation of purines, pterin and aldehydes with NAD+ or NADP+ as electron acceptor, and in some species can be transformed to xanthine oxidase (EC 1.17.3.2, XOD) capable of utilizing oxygen as the electron acceptor [Wang 2016]

Protein in Mammalia: studied in [Hofmann 2016]
Function in Mammalia: physiological function (dual and opposing roles of XDH1 in reactive oxygen species metabolism, detailed overview. The enzyme's basic function is in purine catabolism, catalyzing the conversion of hypoxanthine to xanthine and xanthine to uric acid. In mammals, xanthine dehydrogenases, which use NAD+ as electron acceptor to produce uric acid, can be posttranslationally modified to become xanthine oxidases, which use O2 as electron acceptor to produce reactive oxygen species (ROS). Because uric acid is a scavenger of ROS, the resulting influence of xanthine dehydrogenase on ROS status is likely responsible for its importance in a remarkably wide range of processes in mammals, including immunity) [Hofmann 2016]
Names used in Mammalia: XDH [Hofmann 2016]

Protein in no activity in Columba livia: studied in [Della Corte 1972]

Protein in no activity in Klebsiella sp.: studied in [Woolfolk 1977]

References:
[Wajner 1988] Wajner, M.; Harkness, R.A. Distribution of xanthine dehydrogenase and oxidase activities in human and rabbit tissues (1988), Biochem. Soc. Trans., 16, 358-359.
[Wajner 1989] Wajner, M.; Harkness, R.A. Distribution of xanthine dehydrogenase and oxidase activities in human and rabbit tissues (1989), Biochim. Biophys. Acta, 991, 79-84.
[Parschat 2001] Parschat, K.; Canne, C.; Huttermann, J.; Kappl, R.; Fetzner, S. Xanthine dehydrogenase from Pseudomonas putida 86: Specificity, oxidation-reduction potentials of its redox-active centers, and first EPR characterization (2001), Biochim. Biophys. Acta, 1544, 151-165.
[Christiansen 1997] Christiansen, L.C.; Schou, S.; Nygaard, P.; Saxild, H.H. Xanthine metabolism in Bacillus subtilis: Characterization of the xpt-pbuX operon and evidence for purine- and nitrogen-controlled expression of genes involved in the xanthine salvage and catabolism (1997), J. Bacteriol., 179, 2540-2550.
[Rocher-Chambonnet 1987] Rocher-Chambonnet, C.; Berreur, P.; Houde, M.; Tiveron, M.C.; Lepesant, J.A.; Bregegere, F. Cloning and partial characterization of the xanthine dehydrogenase gene of Calliphora vicina, a distant relative of Drosophila melanogaster (1987), Gene, 59, 201-212.
[Della Corte 1972] Della Corte, E.; Stirpe, F. The regulation of rat liver xanthine oxidase. Involvement of thiol groups in the conversion of the enzyme activity from dehydrogenase (type D) into oxidase (type O) and purification of the enzyme (1972), Biochem. J., 126, 739-745.
[Leydecker 1995] Leydecker, M.T.; Moureaux, T.; Kraepiel, Y.; Schnorr, K.; Caboche, M. Molybdenum cofactor mutants, specifically impaired in xanthine dehydrogenase activity and abscisic acid biosynthesis, simultaneously overexpress nitrate reductase (1995), Plant Physiol., 107, 1427-1431.
[Woolfolk 1977] Woolfolk, C.A.; Downard, J.S. Distribution of xanthine oxidase and xanthine dehydrogenase specificity types among bacteria (1977), J. Bacteriol., 130, 1175-1191.
[Taylor 2004] Taylor, N.J.; Cowan, A.K. Xanthine dehydrogenase and aldehyde oxidase impact plant hormone homeostasis and affect fruit size in 'Hass' avocado (2004), J. Plant Res., 117, 121-130.
[Baghiani 2003] Baghiani, A.; Harrison, R.; Benboubetra, M. Purification and partial characterisation of camel milk xanthine oxidoreductase (2003), Arch. Physiol. Biochem., 111, 407-414.
[Yesbergenova 2005] Yesbergenova, Z.; Yang, G.; Oron, E.; Soffer, D.; Fluhr, R.; Sagi, M. The plant Mo-hydroxylases aldehyde oxidase and xanthine dehydrogenase have distinct reactive oxygen species signatures and are induced by drought and abscisic acid (2005), Plant J., 42, 862-876.
[Joshi 1994] Joshi, M.S.; Rajagopalan, K.V. Specific incorporation of molybdopterin in xanthine dehydrogenase of Pseudomonas aeruginosa (1994), Arch. Biochem. Biophys., 308, 331-334.
[Johnson 1991] Johnson, J.L.; Chaudhury, M.; Rajagopalan, K.V. Identification of a molybdopterin-containing molybdenum cofactor in xanthine dehydrogenase from Pseudomonas aeruginosa (1991), BioFactors, 3, 103-107.
[Khobragade 2008] Khobragade, C.N.; Bodade, R.G.; Shinde, M.S.; Jaju, D.R.; Bhosle, R.B.; Dawane, B.S. Microbial and xanthine dehydrogenase inhibitory activity of some flavones (2008), J. Enzyme Inhib. Med. Chem., 23, 341-346.
[Srivastava 2011] Srivastava, M.; Mallard, C.; Barke, T.; Hancock, L.E.; Self, W.T. A selenium-dependent xanthine dehydrogenase triggers biofilm proliferation in Enterococcus faecalis through oxidant production (2011), J. Bacteriol., 193, 1643-1652.
[Wang 2017a] Wang, C.; Li, G.; Zhang, C.; Xing, X. Enhanced catalytic properties of novel (alphabetagamma)2 heterohexameric Rhodobacter capsulatus xanthine dehydrogenase by separate expression of the redox domains in Escherichia coli (2017), Biochem. Eng. J., 119, 1-8 .
[Wang 2016] Wang, C.H.; Zhang, C.; Xing, X.H. Xanthine dehydrogenase an old enzyme with new knowledge and prospects (2016), Bioengineered, 7, 395-405 .
[Wang 2017b] Wang, C.H.; Zhang, C.; Xing, X.H. Metabolic engineering of Escherichia coli cell factory for highly active xanthine dehydrogenase production (2017), Biores. Technol., 245, 1782-1789 .
[BRENDA reference 746009] BRENDA reference 746009 
[You 2017] You, S.; Zhu, B.; Wang, F.; Han, H.; Sun, M.; Zhu, H.; Peng, R.; Yao, Q. A Vitis vinifera xanthine dehydrogenase gene, VvXDH, enhances salinity tolerance in transgenic Arabidopsis (2017), Plant Biotechnol. Rep., 11, 147-160 .
[Hofmann 2016] Hofmann, N. Opposing functions for plant xanthine dehydrogenase in response to powdery mildew infection production and scavenging of reactive oxygen species (2016), Plant Cell, 28, 1001 .
[Ma 2016] Ma, X.; Wang, W.; Bittner, F.; Schmidt, N.; Berkey, R.; Zhang, L.; King, H.; Zhang, Y.; Feng, J.; Wen, Y.; Tan, L.; Li, Y.; Zhang, Q.; Deng, Z.; Xiong, X.; Xiao, S. Dual and opposing roles of xanthine dehydrogenase in defense-associated reactive oxygen species metabolism in Arabidopsis (2016), Plant Cell, 28, 1108-1126 .
[Takei 2019] Takei, M.; Kogure, S.; Yokoyama, C.; Kouzuma, Y.; Suzuki, Y. Identification of an aldehyde oxidase involved in indole-3-acetic acid synthesis in Bombyx mori silk gland (2019), Biosci. Biotechnol. Biochem., 83, 129-136 .